Organism: Bacillus subtilis 168
Source: SubtiWiki functional category

Genes and their functions:
- citB (BSU_18000): TCA cycle
   product: aconitase, trigger enzyme
   EC: 4.2.1.3
   reaction: citrate => isocitrate (according to UniProt); 3-hydroxybutane-1,2,3-tricarboxylate => 2-methyl-cis-aconitate + H2O (according to UniProt); Binding to iron responsive elements (IRE RNA) in the absence of the FeS cluster [PMID 23354745, 10468622]; 2-methylaconitate => 2-methyl-isocitrate in the methylcitric acid cycle [PMID 28956599]
   cofactors: FeS cluster [PMID 29292548]
- ribR (BSU_29300): utilization of S-methyl-cysteine, regulation of rib operon expression
   product: riboflavin kinase with preference for dihydroriboflavin
   reaction: synthesis of FMNH2 [PMID 26494285]; binds the FMN riboswitch [PMID 26494285]; prevents transcription termination of the ribD-ribE-ribA-ribH-ribT operon even in the presence of FMN or FMNH2 [PMID 26494285]; prevents sequestration of the ribosome binding site of the ribU mRNA even in the presence of FMN or FMNH2 [PMID 26494285]; ATP + riboflavin => ADP + FMN + H+ (according to UniProt)

Category: Trigger enzyme that acts by binding of a specific RNA element

Parent categories: Information processing > Regulation of gene expression > Trigger enzyme
